SynGO synapse annotation of Lrfn3
GO-CAM causal activity model. Organism: Rattus norvegicus.
Rationale: Fig.7: "Ultrastructure of native SALM4 interactions in the brain using 10-nm immunogold labeling" - "In immunogold-labeled sections from the hippocampus of P10 rats, and hippocampus, cerebellum, and olfactory bulb of young adult rats, SALM4 was localized largely to the cell membrane of neuronal processes (Fig. 7). At synapses, these included both the synaptic and extrasynaptic membranes on both presynaptic and postsynaptic sides, as well as the cell membrane of other structures such as neuron somas (Fig. 7D) and myelinated axons (Fig. 7H). In many cases, plasma membrane-associated gold could be found on both sides of adjacent membrane appositions (Fig. 7, A-D, F, and G). " - Based on the known transmembrane topology of the protein, the "integral component of ... membrane" term was chosen.. Experimental description: EXPERIMENTAL PROCEDURES Immunocytochemistry For co-culture experiments with hippocampal neurons and HeLa cells, neurons were cultured as previously described (11, 22). (ref. 11) Hippocampal neuronal cultures. Embryonic day 18 (E18) hippocampi from Sprague Dawley rats were dissected and dissociated with trypsin EDTA (Invitrogen). Light and Electron Microscopy For immunogold labeling, sections of the rat brain were processed as described previously (28, 29). SALM 1-5 cDNA Constructs-Cloning of the SALM family members was previously described (11). (ref. 11) Cloning of SALM1-SALM4 and cDNA constructs. SALM1, SALM2, and SALM4 were obtained by PCR cloning from a mouse brain cDNA library (BD Biosciences Clontech). SALM3 was obtained from the Integrated Molecular Analysis of Genomes and their Expression (IMAGE) Consortium (clone MGC:36545; IMAGE:4951386).

Annotated activities:
1. activity of Lrfn3 [PMID 18227064]
   occurs in: presynaptic active zone membrane (part of hippocampal formation) [PMID 18227064]
2. activity of Lrfn3 [PMID 18227064]
   occurs in: presynaptic active zone membrane (part of olfactory bulb) [PMID 18227064]
3. activity of Lrfn3 [PMID 18227064]
   occurs in: presynaptic active zone membrane (part of cerebellum) [PMID 18227064]

Gene products: Lrfn3